CF: pathway-derived functional interactions
Reactome functional interaction network. Organism: Homo sapiens.

CF is functionally linked, without direction, to [same complex] CDK4, HEL-S-105, NHERF1, PRKAR1A, PRKAR2A, PRKAR2B.
CF is functionally linked, without direction, to [same reaction] ADRB2, CCL11, EDN1.
CF is functionally linked, without direction, to [shared input] CCL4, F2, FLJ00404, GNGT1.